SynGO synapse annotation of Cnr2
Organism: Rattus norvegicus
Type: Gene Ontology causal activity model
Rationale: Figure 2: electron microscopy of immunoperoxidase labeling for CB2 receptors (CB2-R, gene CNR2) in hippocampal neurons showed localization to the plasma membrane of dendrites and postsynapses. No presynaptic localization was observed. Based on the known transmembrane topology of this protein, "integral component of ... membrane" term was selected. authors comment on non-synaptic localization: "CB2-R immunoreactivity (CB2-IR) was observed as diffused electron-dense deposits in some but not all neuronal cell bodies throughout the analyzed area of the hippocampus. In those neuronal cell bodies where CB2-IR was present, it was mostly associated with the rough endoplasmic reticulum as well as with the Golgi apparatus, indicating its endogenous synthesis (Fig. 2A). In the same area, CB2-IR was also present in small and medium-size dendrites (Fig. 2B, C, and D), but it was not observed either in axons or axon terminals (Fig. 2B and C).". Experimental description: M&M: "A total of 6 male Sprague-Dawley rats (weighing 220-250 g) were used for these studies." The CB2-R antibody source is not mentioned in the paper, but authors do describe its specificity in Figure 1

Annotated activities:
1. activity of Cnr2 [PMID 18991892]
   occurs in: postsynaptic membrane (part of hippocampal formation) [PMID 18991892]

Gene products: Cnr2